Pathway figure: Long COVID: A proposed hypothesis-driven model of viral persistence for the pathophysiology of the syndrome
Paper: Long COVID: A proposed hypothesis-driven model of viral persistence for the pathophysiology of the syndrome. Danilo Buonsenso, et al. Allergy Asthma Proc. 2022 May;43(3):187-193. PMC9106095, F4
Possible Homo sapiens genes, matched automatically to the figure's text: IKBKG, IKBKB, NFKB1, GABPA, NFE2L2, KEAP1

Caption: Schematic representation of the yin and yang inflammatory response carried out by the NF-κB signaling pathway. Intranuclear signal transduction can proceed via two pathways; pathway NF-κB can progress to enhance and perpetuate the inflammatory response by triggering the expression of proinflammatory cytokines, and pathway nuclear factor-erythroid factor 2–related factor 2 (Nrf2) activation through oxidation of Kelch-like ECH-associated protein 1 (Keap1) by peroxidases and other anti-inflammatory proteins can dampens proinflammatory signaling. NF-κB = nuclear factor κ B. Reproduced with permission from Ref. .
